MNXR121693: reaction in the MetaNetX namespace

Reaction: a reduced two electron carrier (MNXM36) + a (2R)-2-hydroperoxyfatty acid (MNXM740400) = a (2R)-2-hydroxycarboxylate (MNXM729443) + Acceptor (MNXM8975) + H2O (WATER)
Not balanced or not checked.
Compounds:
- a reduced two electron carrier (MNXM36; metacycM:Donor-H2), H4*, charge 0, SMILES [H][*]([H])([H])[H]
- a (2R)-2-hydroperoxyfatty acid (MNXM740400; metacycM:2R-HYDROPEROXY-FATTY-ACIDS), C2H2O4*, charge -1, SMILES [*][C@@H](OO)C(=O)[O-]
- a (2R)-2-hydroxycarboxylate (MNXM729443; chebi:58314), C2H2O3*, charge -1, SMILES [*][C@@H](O)C(=O)[O-]
- Acceptor (MNXM8975; keggC:C00028)
- H2O (WATER; mnx:WATER), H2O, charge 0, SMILES [H]O[H]

The same reaction in each source database:
- MetaCyc RXN-4141: a (2R)-2-hydroperoxyfatty acid + a reduced two electron carrier => a (2R)-2-hydroxyfatty acid + H2O + an oxidized electron carrier
